# Cushing syndrome
KEGG reference pathway map04934
Class: Human Diseases > Endocrine and metabolic disease

Cushing syndrome (CS) is a rare disorder resulting from prolonged exposure to excess glucocorticoids via exogenous and endogenous sources. The typical clinical features of CS are related to hypercortisolism and include accumulation of central fat, moon facies, neuromuscular weakness, osteoporosis or bone fractures, metabolic complications, and mood changes. Traditionally, endogenous CS is classified as adrenocorticotropic hormone (ACTH)-dependent (about 80%) or ACTH- independent (about 20%). Among ACTH-dependent forms, pituitary corticotroph adenoma (Cushing's disease) is most common. Most pituitary tumors are sporadic, resulting from monoclonal expansion of a single mutated cell. Recently recurrent activating somatic driver mutations in the ubiquitin-specific protease 8 gene (USP8) were identified in almost half of corticotroph adenoma. Germline mutations in MEN1 (encoding menin), AIP (encoding aryl-hydrocarbon receptor-interacting protein), PRKAR1A (encoding cAMP-dependent protein kinase type I alpha regulatory subunit) and CDKN1B (encoding cyclin-dependent kinase inhibitor 1B; also known as p27 Kip1) have been identified in familial forms of pituitary adenomas. However, the frequency of familial pituitary adenomas is less than 5% in patients with pituitary adenomas. Among ACTH-independent CS, adrenal adenoma is most common. Rare adrenal causes of CS include primary bilateral macronodular adrenal hyperplasia (BMAH) or primary pigmented nodular adrenocortical disease (PPNAD).

Interactions and regulation:
- CRH activates CRHR1/CRHR2.
- CRHR1/CRHR2 activates GNAS.
- GNAS activates ADCY1 group (ADCY1, ADCY2, ADCY3, ADCY4, ADCY5, ADCY6, ADCY7, ADCY8, ADCY9).
- ADCY1 group activates 3',5'-Cyclic AMP.
- 3',5'-Cyclic AMP activates PKA.
- PKA activates CACNA1C group (CACNA1C, CACNA1D, CACNA1F, CACNA1S).
- PKA activates RAP1A/RAP1B and CREB1 group (CREB1, ATF2, ATF4, CREB3, CREB5, ATF6B) by phosphorylation.
- RAP1A/RAP1B activates BRAF.
- BRAF activates MAP2K1/MAP2K2 by phosphorylation.
- MAP2K1/MAP2K2 activates ERK by phosphorylation.
- ERK activates NR4A1 by phosphorylation.
- NR4A1 induces expression of POMC.
- CREB1 group induces expression of POMC.
- The complex of MEN1 + ASH2 group (ASH2, RBBP5, WDR5, MLL1, MLL2) induces expression of CDKN2C, CDKN2B, CDKN2A and CDKN1B.
- CDKN2A inhibits the complex of CCND1 + CDK4/CDK6.
- The complex of CCND1 + CDK4/CDK6 phosphorylates RB1.
- RB1 has lost its interaction with transcription factor E2F1/transcription factor E2F2/transcription factor E2F3.
- CDKN2B inhibits the complex of CCND1 + CDK4/CDK6.
- CDKN2C inhibits the complex of CCND1 + CDK4/CDK6.
- CDKN1B inhibits the complex of CDK2 + CCNE.
- The complex of CDK2 + CCNE phosphorylates RB1.
- RASD1 has lost its interaction with GNAI.
- GNAI inhibits ADCY1 group.
- Calcium cation activates CAMK2.
- CAMK2 activates RAP1A/RAP1B.
- 2,3,7,8-Tetrachlorodibenzodioxin binds the complex of AHR + AIP.
- The complex of AHR + ARNT induces expression of CDKN1B.
- CDKN1A inhibits the complex of CDK2 + CCNE.
- USP8 activates EGFR.
- EGFR indirectly activates ERK.
- POMC activates the complex of MRAP + MC2R.
- AGT activates AGTR1.
- AGTR1 activates GNAQ/GNA11.
- GNAQ/GNA11 activates PLCB.
- PLCB activates D-myo-Inositol 1,4,5-trisphosphate.
- D-myo-Inositol 1,4,5-trisphosphate activates ITPR1/ITPR2/ITPR3.
- MC2R activates GNAS.
- PKA inhibits KCNK2.
- PKA activates NR5A1, NR4A1, SP1, PBX1 and CREB1 group.
- NR5A1 induces expression of CYP11B1, CYP17A, STAR and NCEH1.
- CREB1 group induces expression of STAR, CYP11B1, CYP17A and NCEH1.
- PBX1 induces expression of CYP11B1, CYP17A, STAR and NCEH1.
- SP1 induces expression of CYP11B1, CYP17A, STAR and NCEH1.
- NR4A1 induces expression of CYP11B1, CYP17A, STAR and NCEH1.
- Calcium cation inhibits KCNK2.
- WNT2 group (WNT2, WNT3, WNT4, WNT5, WNT6, WNT7, WNT8, WNT9, WNT10, WNT11, WNT16, WNT1) activates FZD1_7 group (FZD1_7, FZD2, FZD3, FZD4, FZD5_8, FZD6, FZD9_10).
- FZD1_7 group activates DVL.
- DVL inhibits GSK3B.
- GSK3B inhibits the complex of APC + AXIN1/AXIN2 + CTNNB1 by phosphorylation.
- The complex of APC + AXIN1/AXIN2 + CTNNB1 activates TCF7 group (TCF7, TCF7L1, TCF7L2, LEF1).

Orthologs on the map:
- 3beta-hydroxy-Delta5-steroid dehydrogenase / steroid Delta-isomerase (HSD3B, K00070) [EC 1.1.1.145, 5.3.3.1]: human HSD3B1, HSD3B2
- wingless-type MMTV integration site family, member 2 (WNT2, K00182): human WNT2, WNT2B
- wingless-type MMTV integration site family, member 3 (WNT3, K00312): human WNT3, WNT3A
- wingless-type MMTV integration site family, member 4 (WNT4, K00408): human WNT4
- wingless-type MMTV integration site family, member 5 (WNT5, K00444): human WNT5A, WNT5B
- wingless-type MMTV integration site family, member 6 (WNT6, K00445): human WNT6
- steroid 11beta-monooxygenase (CYP11B1, K00497) [EC 1.14.15.4]: human CYP11B1
- cholesterol monooxygenase (side-chain-cleaving) (CYP11A, K00498) [EC 1.14.15.6]: human CYP11A1
- steroid 17alpha-monooxygenase / 17alpha-hydroxyprogesterone deacetylase (CYP17A, K00512) [EC 1.14.14.19, 1.14.14.32]: human CYP17A1
- steroid 21-monooxygenase (CYP21A, K00513) [EC 1.14.14.16]: human CYP21A2
- wingless-type MMTV integration site family, member 7 (WNT7, K00572): human WNT7A, WNT7B
- wingless-type MMTV integration site family, member 8 (WNT8, K00714): human WNT8A, WNT8B
- wingless-type MMTV integration site family, member 9 (WNT9, K01064): human WNT9A, WNT9B
- wingless-type MMTV integration site family, member 10 (WNT10, K01357): human WNT10B, WNT10A
- wingless-type MMTV integration site family, member 11 (WNT11, K01384): human WNT11
- wingless-type MMTV integration site family, member 16 (WNT16, K01558): human WNT16
- fumarate hydratase, class II (fumC, FH, K01679) [EC 4.2.1.2]: human FH; budding yeast FUM1; E. coli fumC
- adenomatosis polyposis coli protein (APC, K02085): human APC2, APC
- cyclin-dependent kinase 4 (CDK4, K02089) [EC 2.7.11.22]: human CDK4
- cyclin-dependent kinase 6 (CDK6, K02091) [EC 2.7.11.22]: human CDK6
- catenin beta 1 (CTNNB1, K02105): human CTNNB1
- axin 1 (AXIN1, K02157): human AXIN1
- cyclin-dependent kinase 2 (CDK2, K02206) [EC 2.7.11.22]: human CDK2
- frizzled 2 (FZD2, K02235): human FZD2
- frizzled 3 (FZD3, K02329): human FZD3
- segment polarity protein dishevelled (DVL, K02353): human DVL1, DVL2, DVL3
- frizzled 4 (FZD4, fz4, K02354): human FZD4
- frizzled 5/8 (FZD5_8, fz2, K02375): human FZD5, FZD8
- frizzled 6 (FZD6, K02376): human FZD6
- frizzled 1/7 (FZD1_7, fz, K02432): human FZD1, FZD7
- transcription factor 7 (TCF7, TCF-1, K02620): human TCF7
- frizzled 9/10 (FZD9_10, CD349_50, K02842): human FZD10, FZD9
- glycogen synthase kinase 3 beta (GSK3B, K03083) [EC 2.7.11.26]: human GSK3B
- wingless-type MMTV integration site family, member 1 (WNT1, K03209): human WNT1
- angiotensin II receptor type 1 (AGTR1, K04166): human AGTR1
- melanocortin 2 receptor (MC2R, K04200): human MC2R
- protein kinase A (PKA, K04345) [EC 2.7.11.11]: human PRKACA, PRKACB, PRKACG, PRKX; budding yeast TPK1, TPK3, TPK2
- Ras-related protein Rap-1A (RAP1A, K04353): human RAP1A
- epidermal growth factor receptor (EGFR, ERBB1, K04361) [EC 2.7.10.1]: human EGFR
- B-Raf proto-oncogene serine/threonine-protein kinase (BRAF, K04365) [EC 2.7.11.1]: human BRAF
- mitogen-activated protein kinase kinase 1 (MAP2K1, MEK1, K04368) [EC 2.7.12.2]: human MAP2K1
- mitogen-activated protein kinase kinase 2 (MAP2K2, MEK2, K04369) [EC 2.7.12.2]: human MAP2K2
- mitogen-activated protein kinase 1/3 (ERK, MAPK1_3, K04371) [EC 2.7.11.24]: human MAPK1, MAPK3; budding yeast FUS3, KSS1
- cyclic AMP-dependent transcription factor ATF-4 (ATF4, CREB2, K04374): human ATF4
- axin 2 (AXIN2, K04385): human AXIN2
- cyclic AMP-dependent transcription factor ATF-2 (ATF2, CREBP1, K04450): human ATF2
- nuclear receptor subfamily 4 group A member 1 (NR4A1, HMR, K04465): human NR4A1
- transcription factor 7-like 1 (TCF7L1, K04490): human TCF7L1
- transcription factor 7-like 2 (TCF7L2, K04491): human TCF7L2
- lymphoid enhancer-binding factor 1 (LEF1, K04492): human LEF1
- G1/S-specific cyclin-D1 (CCND1, K04503): human CCND1
- calcium/calmodulin-dependent protein kinase (CaM kinase) II (CAMK2, K04515) [EC 2.7.11.17]: human CAMK2A, CAMK2B, CAMK2D, CAMK2G
- corticotropin releasing hormone receptor 1 (CRHR1, K04578): human CRHR1
- corticotropin releasing hormone receptor 2 (CRHR2, K04579): human CRHR2
- guanine nucleotide-binding protein G(i) subunit alpha (GNAI, K04630): human GNAI1, GNAI2, GNAI3; budding yeast GPA2
- guanine nucleotide-binding protein G(s) subunit alpha (GNAS, K04632): human GNAS
- guanine nucleotide-binding protein G(q) subunit alpha (GNAQ, K04634): human GNAQ
- guanine nucleotide-binding protein subunit alpha-11 (GNA11, K04635): human GNA11
- transcription factor Sp1 (SP1, K04684): human SP1
- cyclin-dependent kinase inhibitor 2B (CDKN2B, P15, K04685): human CDKN2B
- voltage-dependent calcium channel L type alpha-1C (CACNA1C, CAV1.2, K04850): human CACNA1C
- voltage-dependent calcium channel L type alpha-1D (CACNA1D, CAV1.3, K04851): human CACNA1D
- voltage-dependent calcium channel L type alpha-1F (CACNA1F, CAV1.4, K04853): human CACNA1F
- voltage-dependent calcium channel T type alpha-1G (CACNA1G, CAV3.1, K04854): human CACNA1G
- voltage-dependent calcium channel T type alpha-1H (CACNA1H, CAV3.2, K04855): human CACNA1H
- voltage-dependent calcium channel T type alpha-1I (CACNA1I, CAV3.3, K04856): human CACNA1I
- voltage-dependent calcium channel L type alpha-1S (CACNA1S, CAV1.1, K04857): human CACNA1S
- potassium voltage-gated channel Shaker-related subfamily A member 4 (KCNA4, KV1.4, K04877): human KCNA4
- potassium channel subfamily K member 2 (KCNK2, K2P2.1, K04913): human KCNK2
- potassium channel subfamily K member 3 (KCNK3, K2P3.1, K04914): human KCNK3
- inositol 1,4,5-triphosphate receptor type 1 (ITPR1, K04958): human ITPR1
- inositol 1,4,5-triphosphate receptor type 2 (ITPR2, K04959): human ITPR2
- inositol 1,4,5-triphosphate receptor type 3 (ITPR3, K04960): human ITPR3
- proopiomelanocortin (POMC, K05228): human POMC
- corticotropin-releasing hormone (CRH, K05256): human CRH
- phosphatidylinositol phospholipase C, beta (PLCB, K05858) [EC 3.1.4.11]: human PLCB1, PLCB2, PLCB3, PLCB4
- cyclic AMP-responsive element-binding protein 1 (CREB1, K05870): human CREB1
- retinoblastoma-associated protein (RB1, K06618): human RB1
- transcription factor E2F3 (K06620): human E2F1, E2F3
- cyclin-dependent kinase inhibitor 2A (CDKN2A, P16, K06621): human CDKN2A
- cyclin-dependent kinase inhibitor 2C (CDKN2C, P18, K06622): human CDKN2C
- cyclin-dependent kinase inhibitor 1B (CDKN1B, P27, K06624): human CDKN1B
- cyclin-dependent kinase inhibitor 1A (CDKN1A, P21, K06625): human CDKN1A
- G1/S-specific cyclin-E1 (CCNE, K06626): human CCNE1, CCNE2
- Ras-related protein Rap-1B (RAP1B, K07836): human RAP1B; budding yeast RSR1
- RAS, dexamethasone-induced Ras-related protein 1 (RASD1, K07843): human RASD1
- adenylate cyclase 1 (ADCY1, K08041) [EC 4.6.1.1]: human ADCY1
- adenylate cyclase 2 (ADCY2, K08042) [EC 4.6.1.1]: human ADCY2
- adenylate cyclase 3 (ADCY3, K08043) [EC 4.6.1.1]: human ADCY3
- adenylate cyclase 4 (ADCY4, K08044) [EC 4.6.1.1]: human ADCY4
- adenylate cyclase 5 (ADCY5, K08045) [EC 4.6.1.1]: human ADCY5
- adenylate cyclase 6 (ADCY6, K08046) [EC 4.6.1.1]: human ADCY6
- adenylate cyclase 7 (ADCY7, K08047) [EC 4.6.1.1]: human ADCY7
- adenylate cyclase 8 (ADCY8, K08048) [EC 4.6.1.1]: human ADCY8
- adenylate cyclase 9 (ADCY9, K08049) [EC 4.6.1.1]: human ADCY9
- steroidogenic factor 1 (NR5A1, SF1, K08560): human NR5A1
- cyclic AMP-responsive element-binding protein 5 (CREB5, CREBPA, K09047): human CREB5
- cyclic AMP-responsive element-binding protein 3 (CREB3, K09048): human CREB3, CREB3L4, CREB3L2, CREB3L3, CREB3L1
- cyclic AMP-dependent transcription factor ATF-6 beta (ATF6B, CREBL1, K09049): human ATF6B
- aryl hydrocarbon receptor (AHR, K09093): human AHR
- aryl hydrocarbon receptor nuclear translocator (ARNT, K09097): human ARNT
- [histone H3]-lysine4 N-trimethyltransferase MLL1 (MLL1, K09186) [EC 2.1.1.354]: human KMT2A
- [histone H3]-lysine4 N-trimethyltransferase MLL2 (MLL2, ALR, K09187) [EC 2.1.1.354]: human KMT2D
- pre-B-cell leukemia transcription factor 1 (PBX1, K09355): human PBX1
- transcription factor E2F2 (K09389): human E2F2
- angiotensinogen (AGT, SERPINA8, K09821): human AGT
- ubiquitin carboxyl-terminal hydrolase 8 (USP8, UBP5, K11839) [EC 3.4.19.12]: human USP8; budding yeast DOA4, UBP5
- low-density lipoprotein receptor (LDLR, K12473): human LDLR
- dual 3',5'-cyclic-AMP and -GMP phosphodiesterase 11 (PDE11, K13298) [EC 3.1.4.17, 3.1.4.35]: human PDE11A
- scavenger receptor class B, member 1 (SCARB1, K13885): human SCARB1
- neutral cholesterol ester hydrolase 1 (NCEH1, AADACL1, K14349) [EC 3.1.1.-]: human NCEH1
- COMPASS component SWD1 (RBBP5, SWD1, K14961): human RBBP5; budding yeast SWD1
- COMPASS component SWD3 (WDR5, SWD3, K14963): human WDR5, WDR5B; budding yeast SWD3
- Set1/Ash2 histone methyltransferase complex subunit ASH2 (ASH2, K14964): human ASH2L
- menin (MEN1, MNN1, K14970): human MEN1
- calcium release-activated calcium channel protein 1 (ORAI1, K16056): human ORAI1
- steroidogenic acute regulatory protein, mitochondrial (STAR, K16931): human STAR
- transcription factor E2F1 (K17454): human E2F1
- AH receptor-interacting protein (AIP, XAP2, K17767): human AIPL1, AIP
- high affinity cAMP-specific and IBMX-insensitive 3',5'-cyclic phosphodiesterase 8 (PDE8, K18437) [EC 3.1.4.53]: human PDE8A, PDE8B
- melanocortin-2 receptor accessory protein (MRAP, K22398): human MRAP
- armadillo repeat-containing protein 5 (ARMC5, K22499): human ARMC5

Compounds:
- AMP (C00020)
- Calcium cation (C00076)
- Cholesterol (C00187)
- Potassium cation (C00238)
- Progesterone (C00410)
- 3',5'-Cyclic AMP (C00575)
- Cortisol (C00735)
- 17alpha-Hydroxyprogesterone (C01176)
- D-myo-Inositol 1,4,5-trisphosphate (C01245)
- Pregnenolone (C01953)
- 17alpha-Hydroxypregnenolone (C05138)
- 11-Deoxycortisol (C05488)
- 2,3,7,8-Tetrachlorodibenzodioxin (C07557)

Network elements (human):
- Mutation-inactivated MEN1 to transcription (N00290)
- Mutation-inactivated AIP to AhR-mediated transcription (N00315)
- Mutation-inactivated CDKN1B to p27-cell cycle G1/S (N00316)
- Mutation-activated USP8 to EGFR-ERK-ACTH signaling pathway (N00319)
- Mutation-activated PRKACA to ACTH-cortisol signaling pathway (N00320)
- Mutation-activated GNAS to ACTH-cortisol signaling pathway (N00321)
- Mutation-inactivated PRKAR1A to ACTH-cortisol signaling pathway (N00322)
- Mutation-inactivated PDE11A/PDE8B to ACTH-cortisol signaling pathway (N00323)
- Mutation-inactivated RASD1 to CRHR-PKA-ACTH signaling pathway (N00325)
- Mutation-activated GNAS to CRHR-PKA-ACTH signaling pathway (N00326)
- Mutation-inactivated PRKAR1A to CRHR-PKA-ACTH signaling pathway (N00327)

Diseases:
- Cushing syndrome (H01431)

Related pathways:
- Citrate cycle (TCA cycle) (map00020)
- Steroid hormone biosynthesis (map00140)
- Calcium signaling pathway (map04020)
- cAMP signaling pathway (map04024)
- Cell cycle (map04110)
- Wnt signaling pathway (map04310)
- Cortisol synthesis and secretion (map04927)
- Aldosterone-regulated sodium reabsorption (map04960)

References:
- Lacroix A et al. Cushing's syndrome. Lancet 386:913-27 (2015) doi:10.1016/S0140-6736(14)61375-1
- Xiong Q and Ge W. Gene mutations in Cushing's disease. Biomed Rep 5:277-282 (2016) doi:10.3892/br.2016.729
- Fukuoka H and Takahashi Y. The role of genetic and epigenetic changes in pituitary tumorigenesis. Neurol Med Chir (Tokyo) 54 Suppl 3:943-57 (2014) doi:10.2176/nmc.suppl.2014-3
- Quereda V and Malumbres M. Cell cycle control of pituitary development and disease. J Mol Endocrinol 42:75-86 (2009) doi:10.1677/JME-08-0146
- Caimari F and Korbonits M. Novel Genetic Causes of Pituitary Adenomas. Clin Cancer Res 22:5030-5042 (2016) doi:10.1158/1078-0432.CCR-16-0452
- Lecoq AL et al. Genetic mutations in sporadic pituitary adenomas--what to screen for? Nat Rev Endocrinol 11:43-54 (2015) doi:10.1038/nrendo.2014.181
- Hannah-Shmouni F et al. Alterations of Phosphodiesterases in Adrenocortical Tumors. Front Endocrinol (Lausanne) 7:111 (2016) doi:10.3389/fendo.2016.00111
- Melmed S. Pathogenesis of pituitary tumors. Nat Rev Endocrinol 7:257-66 (2011) doi:10.1038/nrendo.2011.40
- Daly AF et al. Genetic, molecular and clinical features of familial isolated pituitary adenomas. Horm Res 71 Suppl 2:116-22 (2009) doi:10.1159/000192448
- Albani A et al. Genetics of Cushing's disease. Clin Endocrinol (Oxf) 88:3-12 (2018) doi:10.1111/cen.13457
- Duan K et al. Clinicopathological correlates of adrenal Cushing's syndrome. Postgrad Med J 91:331-42 (2015) doi:10.1136/postgradmedj-2014-202612rep
- Drougat L et al. Genetics of primary bilateral macronodular adrenal hyperplasia: a model for early diagnosis of Cushing's syndrome? Eur J Endocrinol 173:M121-31 (2015) doi:10.1530/EJE-15-0532
- Stratakis CA and Boikos SA. Genetics of adrenal tumors associated with Cushing's syndrome: a new classification for bilateral adrenocortical hyperplasias. Nat Clin Pract Endocrinol Metab 3:748-57 (2007) doi:10.1038/ncpendmet0648
- Refojo D and Holsboer F. CRH signaling. Molecular specificity for drug targeting in the CNS. Ann N Y Acad Sci 1179:106-19 (2009) doi:10.1111/j.1749-6632.2009.04983.x
- Kovalovsky D et al. Activation and induction of NUR77/NURR1 in corticotrophs by CRH/cAMP: involvement of calcium, protein kinase A, and MAPK pathways. Mol Endocrinol 16:1638-51 (2002) doi:10.1210/mend.16.7.0863
- Lacroix A et al. Cushing's syndrome variants secondary to aberrant hormone receptors. Trends Endocrinol Metab 15:375-82 (2004) doi:10.1016/j.tem.2004.08.007
- Reincke M et al. Mutations in the deubiquitinase gene USP8 cause Cushing's disease. Nat Genet 47:31-8 (2015) doi:10.1038/ng.3166
- Kaiser UB. Cushing's disease: towards precision medicine. Cell Res 25:649-50 (2015) doi:10.1038/cr.2015.53
- Uzilov AV et al. Identification of a novel RASD1 somatic mutation in a USP8-mutated corticotroph adenoma. Cold Spring Harb Mol Case Stud 3:a001602 (2017) doi:10.1101/mcs.a001602
- Huang C et al. USP8 mutation in Cushing's disease. Oncotarget 6:18240-1 (2015) doi:10.18632/oncotarget.4856
- Theodoropoulou M et al. Decoding the genetic basis of Cushing's disease: USP8 in the spotlight. Eur J Endocrinol 173:M73-83 (2015) doi:10.1530/EJE-15-0320
- Yu L et al. ARMC5 mutations in familial and sporadic primary bilateral macronodular adrenal hyperplasia. PLoS One 13:e0191602 (2018) doi:10.1371/journal.pone.0191602
- Wu X and Hua X. Menin, histone h3 methyltransferases, and regulation of cell proliferation: current knowledge and perspective. Curr Mol Med 8:805-15 (2008) doi:10.2174/156652408786733702
- Ozfirat Z and Korbonits M. AIP gene and familial isolated pituitary adenomas. Mol Cell Endocrinol 326:71-9 (2010) doi:10.1016/j.mce.2010.05.001
- PubMed ids linked to this entry: 12089357, 15380809, 17955016, 18987159, 19075677, 19407507, 19906235, 20457215, 21423242, 25350067, 25485838, 25877147, 25930709, 26004339, 26012588, 26045561, 26264719, 26285834, 27588171, 27625633, 27742789, 28487882, 28850717, 29370219
